EC 5.1.3.17: heparosan-N-sulfate-glucuronate 5-epimerase (BRENDA) (part 1 of 2)
Reaction: heparosan-N-sulfate D-glucuronate = heparosan-N-sulfate L-iduronate
Class: Isomerases > Racemases and epimerases > Acting on carbohydrates and derivatives
Synonyms: Epimerase, polyglucuronate, Heparosan-N-sulfate-D-glucuronosyl-5-epimerase, C5 uronosyl epimerase, Heparosan N-sulfate D-glucuronosyl 5-epimerase, D-Glucuronyl C-5 epimerase, Glce, Heparan sulfate C5-epimerase, HS glucuronyl C5-epimerase, Hsepi, C5-epimerase, GlceA, GlceB, glucuronosyl C-5 epimerase, HS C5-epimerase, glucuronyl C5-epimerase, D-glucuronyl C5-epimerase, C5-epi, RED-C5-epimerase, HG-5epi, heparosan-glucuronate 5-epimerase, HNSG-5epi, heparan sulfate C-5 epimerase
MetaCyc pathways: heparan sulfate biosynthesis

Protein:
- Mus musculus, Bos taurus, Homo sapiens, Danio rerio, Oryctolagus cuniculus, Bacillus cereus, Bacillus cereus R309803, Bacteroides sp., Bacteroides sp. 1_1_6, Bermanella marisrubri, Bermanella marisrubri RED65, Caldanaerobacter subterraneus subsp. tengcongensis, Campylobacter hominis, Campylobacter hominis ATCC BAA-381, Candidatus Korarchaeum cryptofilum, Candidatus Korarchaeum cryptofilum OPF8, Candidatus koribacter, Candidatus Koribacter versatilis, Clostridium kluyveri, Clostridium kluyveri DSM 555, Clostridium kluyveri NBRC 12016, Clostridium ljungdahlii, Clostridium ljungdahlii ATCC 49587, Conexibacter woesei, Conexibacter woesei DSM 14684, Escherichia coli, Escherichia coli O112ab, Methanocaldococcus fervens, Methanocaldococcus fervens AG86, Methanocaldococcus infernus, Methanocaldococcus infernus ME, Methanocaldococcus jannaschii, Methanocaldococcus jannaschii DSM 2661, Methanocaldococcus vulcanius, Methanocaldococcus vulcanius M7, Methanococcus voltae, Methanococcus voltae A3, Methanothermobacter marburgensis, Methanothermobacter thermautotrophicus, Methanothermobacter thermautotrophicus DELTAH, Nautilia profundicola, Nautilia profundicola AmH, Photorhabdus asymbiotica, Photorhabdus laumondii subsp. laumondii, Photorhabdus laumondii subsp. laumondii TTO1, Ruminococcus sp., Ruminococcus sp. 18P13, Sanguibacter keddieii, Sanguibacter keddieii DSM 10542, Thermococcus barophilus, Thermococcus barophilus MP, Thermococcus onnurineus, Thermococcus sibiricus, Thermococcus sibiricus MM 739, Vibrio cholerae, Vibrio cholerae serotype O1, Vibrio cholerae serotype O1 CO845, Vibrio cholerae VL426 [Jacobsson 1984, Jensen 1983, Campbell 1983, Malmström 1980, Campbell 1994, Tiedemann 2001, Ghiselli 2005b, Hagner-McWhirter 2004, Lopes 2006, Feyerabend 2006, Li 2010, Raedts 2011, Prudnikova 2013, Sheng 2012]
- C57BL/6 mice; Mus musculus, Mus musculus C57BL/6 [Reijmers 2010]
- gene Hsepi; Mus musculus, Drosophila melanogaster [Jia 2009, Dejima 2013]
- patients with breast cancer; Homo sapiens [Grigorieva 2008]
- type 15; Shigella boydii [Raedts 2011]
- GLCE (O18756); Bos taurus [Li 1997]
- GLCE (O94923); Homo sapiens, Lissachatina fulica [Ghiselli 2005a, Grigorieva 2011, Zhang 2015, Mochizuki 2015, Babu 2015, Rosenberg 2014, Ushakov 2017]
- Glce (Q9EPS3); Mus musculus [Li 2001]
- glcea (Q29RD8), glceb (Q6TS32); Danio rerio [Cadwallader 2007]
- glceb (F1QR43); Danio rerio [Qin 2015]
- RED65_08024 (Q1N097); Bermanella marisrubri [Raedts 2013]

Reaction and mechanism:
- heparosan-N-sulfate D-glucuronate = heparosan-N-sulfate L-iduronate (proposed catalytic mechanisms of C5-epi, overview); Homo sapiens [Li 2010]

Natural substrates and products:
- L-iduronosyl moieties are formed after N-sulfation but before O-sulfation; Mus musculus [Jacobsson 1984]
- enzyme catalyzes formation of L-iduronic acid residues in the course of heparin biosynthesis; Bos taurus, Mus musculus [Jensen 1983, Malmström 1980]
- enzyme is involved in the biosynthesis of heparan sulfate in liver; Bos taurus [Campbell 1994]
- key heparan sulfate modifying enzyme, a biosynthetic step that enhances biological activity of heparan sulfate. The enzyme is an important determinant of dorso-ventral axis formation and patterning in zebrafish; Danio rerio [Ghiselli 2005b]
- limiting factor in dermatan sulfate biosynthesis; Homo sapiens [Tiedemann 2001]
- the D-glucuronyl C5-epimerase gene is transcriptionally activated through the beta-catenin-TCF4 pathway; Homo sapiens [Ghiselli 2005a]
- the enzyme is involved in the biosynthesis of heparin and heparan sulfate; Mus musculus [Li 2001]
- the enzyme is known for being a two-way catalytic enzyme, displaying a reversible catalytic mode by converting a glucuronic acid to an iduronic acid residue, and vice versa. The enzyme can also serve as a one-way catalyst to convert a glucuronic acid to an iduronic acid residue, displaying an irreversible catalytic mode. The reversible or irreversible catalytic mode strictly depends on the saccharide substrate structures; Homo sapiens [Sheng 2012]
- heparosan N-sulfate D-glucuronate -> heparosan N-sulfate L-iduronate; Mus musculus [Feyerabend 2006]
- Heparosan-N-sulfate D-glucuronate -> Heparosan-N-sulfate L-iduronate; Mus musculus, Homo sapiens, Bermanella marisrubri, Drosophila melanogaster [Jia 2009, Li 2010, Grigorieva 2011, Raedts 2013, Dejima 2013]
- Heparosan-N-sulfate D-glucuronate -> Heparosan-N-sulfate L-iduronate (the enzyme controle heparan sulfate chain flexibility, its activity, modifiying the substrate, is required for proper lymphoid organ development, overview); Mus musculus, Mus musculus C57BL/6 [Reijmers 2010]
- Heparosan-N-sulfate D-glucuronate => Heparosan-N-sulfate L-iduronate (C5-epimerization is irreversible in vivo); Homo sapiens [Hagner-McWhirter 2004]

Substrates and products:
- analysis of N-sulfation and glycosylation patterns, as well as chain lengths of heparan sulfate samples from wild-type and mutant cells, overview; Mus musculus [Jia 2009]
- development and evaluation of a rapid, nonradioactive assay for measuring heparan sulfate C-5 epimerase activity using hydrogen/deuterium exchange-mass spectrometry, overview. The method involves the following steps: H/D exchange upon epimerization of the substrate with HS C5-epimerase, low-pH nitrous acid treatment of the substrate, the separation of low-pH nitrous acid-cleaved disaccharides using HPLC, and mass spectrometry analysis; Homo sapiens [Babu 2015]
- heparin hexasaccharide is product of Glce following O-sulfation, structure of the Glce dimer in complex with heparin hexasaccharide, detailed overview; Danio rerio [Qin 2015]
- oligosaccharides containing a nonreducing end GlcNS residue immediately adjacent to the EPS residue are reactive to the enzyme. In contrast, when the GlcNS is replaced with GlcNAc, the oligosaccharide is no longer a substrate of the enzyme, substrate specificity, overview. No activity with GlcA-beta-(1->4)-GlcNAc-beta-(1->4)-GlcA-beta-(1->4)-GlcNAc-beta-(1->4)-GlcA-beta-(1->4)-GlcNAc-beta-(1->4)-GlcA-beta-(1->4)-2,5-andydro-D-mannitol. Determination of epimerization sites in different substrates and reaction reversibility using D2O and tandem mass spectrometry, critical role of N-sulfated glucosamine at the nonreducing end of the epimerization site; Homo sapiens [Sheng 2012]
- recombinant enzyme HG-5epi, expressed in insect cells, epimerizes GlcA residues in heparosan, but not in N-sulfated-heparosan. Conversion of IdoA to GlcA is also catalyzed by HG-5epi when completely desulfated N-acetylated heparin is used as the substrate, indicating a reversible reaction mechanism. At equilibrium of the epimerization, the proportion of IdoA in the reaction product reaches up to 30% of total hexuronic acid. The recombinant enzyme catalyzes the epimerization of non-sulfated heparosan, product identification by using a combination of anion-exchange HPLC and postcolumn fluorescent labeling system; Lissachatina fulica [Mochizuki 2015]
- GlcA-beta-(1->4)-GlcNAc-beta-(1->4)-GlcA-beta-(1->4)-GlcNS-beta-(1->4)-GlcA-beta-(1->4)-GlcNAc-beta-(1->4)-GlcA-beta-(1->4)-2,5-andydro-D-mannitol => GlcA-beta-(1->4)-GlcNAc-beta-(1->4)-GlcA-beta-(1->4)-GlcNS-beta-(1->4)-IdoA-beta-(1->4)-GlcNAc-beta-(1->4)-GlcA-beta-(1->4)-2,5-andydro-D-mannitol (i.e. Octa-4; product: i.e. epi-Octa-4); Homo sapiens [Sheng 2012]
- GlcA-beta-(1->4)-GlcNAc-beta-(1->4)-GlcA-beta-(1->4)-GlcNS-beta-(1->4)-GlcA-beta-(1->4)-GlcNS-beta-(1->4)-GlcA-beta-(1->4)-2,5-andydro-D-mannitol => GlcA-beta-(1->4)-GlcNAc-beta-(1->4)-GlcA-beta-(1->4)-GlcNS-beta-(1->4)-GlcA-beta-(1->4)-GlcNS-beta-(1->4)-GlcA-beta-(1->4)-2,5-andydro-D-mannitol (i.e. Octa-3, two GlcA units in Octa-1 are susceptible to C5-epi modification, and both epimerization sites are reversible; product: i.e. epi-Octa-3); Homo sapiens [Sheng 2012]
- GlcA-beta-(1->4)-GlcNAc-beta-(1->4)-GlcA-beta-(1->4)-GlcNS-beta-(1->4)-GlcA-beta-(1->4)-GlcNS-beta-(1->4)-GlcA-beta-(1->4)-GlcNS-beta-(1->4)-GlcA-beta-(1->4)-2,5-andydro-D-mannitol -> GlcA-beta-(1->4)-GlcNAc-beta-(1->4)-GlcA-beta-(1->4)-GlcNS-beta-(1->4)-IdoA-beta-(1->4)-GlcNS-beta-(1->4)-IdoA-beta-(1->4)-GlcNS-beta-(1->4)-GlcA-beta-(1->4)-2,5-andydro-D-mannitol (i.e. Deca-8 with GlcA-beta-(1->4)-GlcNAc-beta-(1->4)-GlcA-beta-(1->4)-GlcNS-beta-(1->4)-GlcA(irreversible site)-beta-(1->4)-GlcNS-beta-(1->4)-GlcA (reversible site)-beta-(1->4)-GlcNS-beta-(1->4)-GlcA-beta-(1->4)-2,5-andydro-D-mannitol; product: i.e. epi-Deca-8); Homo sapiens [Sheng 2012]
- GlcA-beta-(1->4)-GlcNH2-beta-(1->4)-GlcA-beta-(1->4)-GlcNS-beta-(1->4)-GlcA-beta-(1->4)-GlcNS-beta-(1->4)-GlcA-beta-(1->4)-2,5-andydro-D-mannitol <=> GlcA-beta-(1->4)-GlcNH2-beta-(1->4)-GlcA-beta-(1->4)-GlcNS-beta-(1->4)-IdoA-beta-(1->4)-GlcNS-beta-(1->4)-GlcA-beta-(1->4)-2,5-andydro-D-mannitol (i.e. Octa-6; product: i.e. epi-Octa-6); Homo sapiens [Sheng 2012]
- GlcA-beta-(1->4)-GlcNS-beta-(1->4)-GlcA-beta-(1->4)-GlcNS-beta-(1->4)-GlcA-beta-(1->4)-2,5-andydro-D-mannitol <=> GlcA-beta-(1->4)-GlcNS-beta-(1->4)-IdoA-beta-(1->4)-GlcNS-beta-(1->4)-GlcA-beta-(1->4)-2,5-andydro-D-mannitol (i.e. Hexa-7; product: i.e. epi-Hexa-7); Homo sapiens [Sheng 2012]
- GlcA-beta-(1->4)-GlcNS-beta-(1->4)-GlcA-beta-(1->4)-GlcNS-beta-(1->4)-GlcA-beta-(1->4)-GlcNAc-beta-(1->4)-GlcA-beta-(1->4)-2,5-andydro-D-mannitol <=> GlcA-beta-(1->4)-beta-(1->4)-GlcNS-beta-(1->4)-L-IdoA-alpha-(1->4)-GlcNS-beta-(1->4)-L-IdoA-alpha-(1->4)-GlcNAc-beta-(1->4)-GlcA-beta-(1->4)-2,5-andydro-D-mannitol (i.e. Octa-1, two GlcA units in Octa-1 are susceptible to C5-epi modification, and both epimerization sites are reversible; product: i.e. epi-Octa-1); Homo sapiens [Sheng 2012]
- GlcA-beta-(1->4)-GlcNS-beta-(1->4)-GlcA-beta-(1->4)-GlcNS-beta-(1->4)-GlcA-beta-(1->4)-GlcNS-beta-(1->4)-GlcA-beta-(1->4)-2,5-andydro-D-mannitol <=> GlcA-beta-(1->4)-GlcNS-beta-(1->4)-IdoA-beta-(1->4)-GlcNS-beta-(1->4)-IdoA-beta-(1->4)-GlcNS-beta-(1->4)-GlcA-beta-(1->4)-2,5-andydro-D-mannitol (i.e. Octa-2; product: i.e. epi-Octa-2); Homo sapiens [Sheng 2012]
- heparan sulfate-derived polysaccharide -> ?; Bos taurus [Jensen 1983]
- heparin-derived polysaccharide -> ?; Bos taurus [Jensen 1983]
- Heparosan-N-sulfate D-glucuronate -> Heparosan-N-sulfate L-iduronate; Bos taurus, Mus musculus, Mus musculus C57BL/6 [Jensen 1983, Campbell 1983, Malmström 1980, Li 1997, Reijmers 2010]
- Heparosan-N-sulfate D-glucuronate -> Heparosan-N-sulfate L-iduronate (a D-glucuronosyl residue is recognized as a substrate if it is linked at C-1 to an N-acetyl glucosamine residue and at C-4 to a N-sulfated unit. Large substrates are preferred); Mus musculus [Jacobsson 1984]
- Heparosan-N-sulfate D-glucuronate -> Heparosan-N-sulfate L-iduronate (development of a coupled assay method using the enzyme and a 2-O-sulfotransferase mutant 2OST Y94I, overview); Homo sapiens [Li 2010]
- Heparosan-N-sulfate D-glucuronate -> Heparosan-N-sulfate L-iduronate (heparosan N-sulfate prepared by metabolic labeling of a capsular polysaccharide from E. coli K5 and subsequent chemical partial N-deacetylation and N-sulfation. Approximately 30% of the D-glucuronyl residues located between two N-sulfated glucosamine units are converted to L-iduronyl units); Bos taurus [Campbell 1994]
- uronic acid residues -> ?; Bos taurus [Campbell 1983, Campbell 1994]

Metals and ions:
- no specific metal ion requirement; Bos taurus [Campbell 1994]
- Ca2+; Homo sapiens [Li 2010]

Inhibitors (-):
- CHAPS and n-octyl beta-D-glucoside slightly inhibite the activity, the effect of Triton X-100 is negligible; Lissachatina fulica [Mochizuki 2015]
- CHAPS; Lissachatina fulica [Mochizuki 2015]
- heparin hexasaccharide (mechanism of product inhibition of the enzyme: 2-O- and 6-O-sulfation of heparan sulfate keeps the C5 carbon of L-iduronic acid away from the active-site tyrosine residues, binding structure, detailed overview); Danio rerio [Qin 2015]
- KCl (stimulates, maximal effect at 0.1 M, inhibition at higher concentrations); Bos taurus [Campbell 1994]
- n-octyl-beta-D-glucoside; Lissachatina fulica [Mochizuki 2015]
- NaCl (stimulates, maximal effect at 0.05 M, inhibition at higher concentrations); Bos taurus [Campbell 1994]
- sodium deoxycholate (complete inhibition at 0.1%); Lissachatina fulica [Mochizuki 2015]

KM:
- 0.063 mM for uronic acid residues; Bos taurus [Campbell 1994]
- 0.17 mM for heparin-derived polysaccharide; Bos taurus [Jensen 1983]
- 0.2 mM for heparan sulfate-derived polysaccharide; Bos taurus [Jensen 1983]
- 0.44 mM for uronic acid residues; Bos taurus [Campbell 1983]

kcat:
- 620 s-1 for uronic acid residues; Bos taurus [Campbell 1994]

Function:
- disaccharide analyses of chondroitin sulfate from enzyme wild-type and mutant strains, with or without additional mutation of heparan sulfate 2-O-sulfotransferase, overview; Drosophila melanogaster [Dejima 2013]
- enzyme structure-function relationship, active site structure and function, overview. Three tyrosine residues, Tyr468, Tyr528, and Tyr546, in the active site are crucial for the enzymatic activity; Danio rerio [Qin 2015]
- the biphasic mode of C5-epi offers a mechanism to regulate the biosynthesis of heparan sulfate with the desired biological functions; Homo sapiens [Sheng 2012]
- the enzyme may be used as a potential model to study the functional role of intratumor cell heterogeneity in prostate cancer progression; Homo sapiens [Prudnikova 2013]
- evolution (D-glucuronyl C5-epimerase activity and presence of L-iduronic acid seem to be intrinsic properties of cells from prokaryotes to humans); Homo sapiens [Rosenberg 2014]
- malfunction (complex deregulation of GLCE expression in prostatic diseases compared with healthy prostate tissue); Homo sapiens [Prudnikova 2013]
- malfunction (homozygous enzyme mutant flies are viable and fertile with only minor morphological defects, including the formation of an ectopic crossvein in the wing, but they have a short lifespan. Loss of Hsepi results in a significant impairment of 2-O-sulfation and induces compensatory increases in N- and 6-O-sulfation. Simultaneous block of Hsepi glucuronyl C5-epimerase and heparan sulfate 6-O-sulfotransferase activity disrupted tracheoblast formation, a well established FGF-dependent process. The increase in 6-O-sulfation in Hsepi mutants is critical for the rescue of FGF signaling); Drosophila melanogaster [Dejima 2013]
- metabolism (D-glucuronyl C5-epimerase is a crucial modifying enzyme in the heparan sulfate biosynthesis pathway); Danio rerio [Qin 2015]
- metabolism (D-glucuronyl C5-epimerase is a key enzyme involved in the biosynthesis of heparan sulfate proteoglycans, which has an important role in cell-cell and cell-matrix interactions and signaling); Homo sapiens [Grigorieva 2011]
- metabolism (the enzyme catalyzes a step in the heparan sulfate biosynthesis); Mus musculus [Jia 2009]
- metabolism (the enzyme is probably involved in bacterial capsular polysaccharide biosynthesis, it shows catalytic properties similar to murine heparan sulfate D-glucuronyl C5-epimerase. The biosynthesis of these complex polysaccharides involves complicated reactions that turn the simple glycosaminoglycan backbone into highly heterogeneous structures. One of the modification reactions is the epimerization of D-glucuronic acid to its C5-epimer L-iduronic acid, which is essential for the function of heparan sulfate); Bermanella marisrubri [Raedts 2013]
- physiological function (D-glucuronyl C5-epimerase (GLCE) is one of the key heparan sulfate biosynthetic enzymes, responsible for the epimerization of D-glucuronic acid (GlcA) to L-iduronic acid (IdoA) in the heparan sulfate proteoglycans (HSPGs). IdoA presence increases a flexibility of HS chains and facilitates interaction of HSPGs with numerous extracellular and cell surface ligands including growth factors. The dynamic cooperation of proteoglycans, growth factor receptors, and integrins determines cell behavior, polarity, migration, differentiation, proliferation, and survival both in physiological and pathological conditions. D-glucuronyl C5-epimerase (GLCE) is involved in breast and lung carcinogenesis as a potential tumor suppressor gene, acting through inhibition of tumor angiogenesis and invasion/metastasis pathways. In prostate tumors, increased GLCE expression is associated with advanced disease, suggesting versatile effects of GLCE in different cancers, potential cancer-promoting effect of GLCE in prostate cancer and involvement of GLCE in carcinogenesis. GLCE up-regulation plus expression pattern of a panel of six genes, discriminating morphologically different prostate cancer cell sub-types, is suggested as a potential marker of aggressive prostate cancer); Homo sapiens [Rosenberg 2014]
- physiological function (D-glucuronyl C5-epimerase inhibits U2020 tumor xenograft growth in vivo, the enzyme affects lung cancer cell proliferation and tumor growth by inhibiting tumor angiogenesis and invasion/metastasis pathways); Homo sapiens [Grigorieva 2011]
- physiological function (during the biosynthesis of heparan sulfate, glucuronyl C5-epimerase catalyzes C5-epimerization of glucuronic acid, converting it to iduronic acid. C5-epimerization is required for normal heparan sulfate sulfation. Role of Hsepi in development, overview. Genetic interactions between the enzyme and HSPG core protein genes during wing margin formation); Drosophila melanogaster [Dejima 2013]
- physiological function (heparan sulfate (HS) is a glycosaminoglycan present on the cell surface and in the extracellular matrix, which interacts with diverse signal molecules and is essential for many physiological processes including embryonic development, cell growth, inflammation, and blood coagulation. D-Glucuronyl C5-epimerase (Glce) is a crucial enzyme in HS synthesis, converting D-glucuronic acid to L-iduronic acid to increase HS flexibility. This modification of HS is important for protein ligand recognition); Danio rerio [Qin 2015]
- physiological function (heparan sulfate modification by the enzyme is essential for controlling activity of molecules that are instructive for early lymphoid tissue morphogenesis, but may be dispensable in later developmental stages or for lymphocyte maturation and differentiation, overview); Mus musculus [Reijmers 2010]
- physiological function (heparansulfate proteoglycans play an important role in cell-cell and cell-matrix interactions and signaling, and one of the key enzymes in heparansulfate biosynthesis is D-glucuronyl C5-epimerase. The enzyme has a tumor suppressor function in breast and lung carcinogenesis); Homo sapiens [Prudnikova 2013]
- physiological function (heparin and heparan sulfate (HS) glycosaminoglycans have important roles in anticoagulation, human development, and human diseases. HS C5-epimerase, which catalyzes the reversible epimerization of GlcA to IdoA, is a crucial enzyme involved in the biosynthesis of heparin-related biomolecules); Homo sapiens [Babu 2015]
- physiological function (iduronic acid (IdoA) is a critical component of heparan sulfate in its interaction with functional proteins. Heparosan-N-sulfate-glucuronate 5-epimerase (HNSG-5epi) converts D-glucuronic acid (GlcA) residues in N-sulfated heparosan (NS-heparosan), as an intermediate in heparan sulfate biosynthesis, to IdoA. HG-5epi (heparosan-glucuronate 5-epimerase) is involved in acharan sulfate biosynthesis possesia distinct substrate specificity in Achatina fulica); Lissachatina fulica [Mochizuki 2015]
- physiological function (the enzyme is involved in heparan sulfate biosynthesis); Homo sapiens [Ushakov 2017]

Expression:
- down-regulated (D-glucuronyl C5-epimerase expression is decreased in lung cancer cells); Homo sapiens [Grigorieva 2011]
- down-regulated (the overall transcriptional activity of the main heparan sulfate biosynthesis-involved genes (EXT1, EXT2, NDST1, NDST2, GLCE, HS2ST1, HS3ST1, HS3ST2, HS6ST1, HS6ST2, SULF1, SULF2, HPSE) is decreased by 1.5-2fold in Grade II-III glioma (p < 0.01) and by 3fold in Grade IV glioma (glioblastoma multiforme, GBM) (p < 0.05), as compared with the para-tumourous tissue); Homo sapiens [Ushakov 2017]

Localisation:
- membrane (a type II transmembrane protein); Lissachatina fulica [Mochizuki 2015]
- membrane (transmembrane enzyme); Homo sapiens [Li 2010]

Source tissue:
- cDNA transcriptional microarray analysis of normal (PNT2) and prostate cancer (LNCaP, PC3, DU145) cells, overview; Homo sapiens [Rosenberg 2014]
- quantitative RT-PCR enzyme expression analysis in benign and malign prostate tissues, overview; Homo sapiens [Prudnikova 2013]
- A-549 cell; Homo sapiens [Grigorieva 2011]
- A-716 cell; Homo sapiens [Grigorieva 2011]
- brain; Danio rerio [Cadwallader 2007]
- brain (midbrain and hindbrain); Danio rerio [Cadwallader 2007]
- colonic cancer cell; Homo sapiens [Ghiselli 2005a]
- DU-145 cell; Homo sapiens [Prudnikova 2013, Rosenberg 2014]
- endothelial cell (EC rabbit); Oryctolagus cuniculus [Lopes 2006]
- endothelial cell (lymphatic); Mus musculus [Reijmers 2010]
- eye (lens); Danio rerio [Cadwallader 2007]
- fibroblast (embryonic); Mus musculus [Jia 2009, Reijmers 2010]
- glioma cell; Homo sapiens [Ushakov 2017]
- H-157 cell; Homo sapiens [Grigorieva 2011]
- HEK-293 cell; Homo sapiens [Hagner-McWhirter 2004]
- liver; Bos taurus [Jensen 1983, Campbell 1983, Campbell 1994]
- LNCaP cell; Homo sapiens [Prudnikova 2013, Rosenberg 2014]
- lung; Bos taurus [Li 1997]
- lung cancer cell; Homo sapiens [Grigorieva 2011]
- lymph node; Mus musculus [Reijmers 2010]
- mastocytoma cell; Mus musculus [Jacobsson 1984, Malmström 1980]
- MEF cell; Mus musculus [Jia 2009, Reijmers 2010]
- NCI-H157 cell; Homo sapiens [Grigorieva 2011]
- NCI-H647 cell; Homo sapiens [Grigorieva 2011]
- PC-3 cell; Homo sapiens [Prudnikova 2013, Rosenberg 2014]
- PNT-2 cell; Homo sapiens [Prudnikova 2013, Rosenberg 2014]
- prostate (decreased GLCE expression is observed in 10% of benign prostate hyperplasia tissues and 53% of prostate tumors, and increased GLCE mRNA levels are detected in 49% of benign prostate hyperplasia tissues and 21% of tumors, intratumoral heterogeneity of GLCE protein levels both in benign prostate hyperplasia and prostate cancer cells, resulting in a mixed population of GLCE-expressing and nonexpressing epithelial cells in vivo); Homo sapiens [Prudnikova 2013]
- prostate cancer cell (decreased GLCE expression is observed in 10% of benign prostate hyperplasia tissues and 53% of prostate tumors, and increased GLCE mRNA levels are detected in 49% of benign prostate hyperplasia tissues and 21% of tumors, intratumoral heterogeneity of GLCE protein levels both in benign prostate hyperplasia and prostate cancer cells, resulting in a mixed population of GLCE-expressing and nonexpressing epithelial cells in vivo); Homo sapiens [Prudnikova 2013]
- prostate gland; Homo sapiens [Rosenberg 2014]
- prostate gland cancer cell; Homo sapiens [Rosenberg 2014]
- spleen; Mus musculus [Reijmers 2010]
- thymus; Mus musculus [Reijmers 2010]

Post-translational modification:
- glycoprotein (the recombinant FLAG-tagged enzyme mutant is probably N-glycosylated. The enzyme contains four possible N-glycosylation sites); Lissachatina fulica [Mochizuki 2015]

Variants:
- construction of enzyme deficient strains ussing P-element transposase exscision mutagenesis, removal of the entire Hsepi coding sequence, generation of viable and fertile homozygous mutants for Hsepid12 and Hsepid13; Drosophila melanogaster [Dejima 2013]
- generation of Glce null mutant mice, that show a strongly reduced size of the fetal spleen and a spectrum of defects in thymus and lymph node development ranging from dislocation to complete loss of the organ, overview. Transplantation of wild-type lymph nodes allows undisturbed lymphocyte maturation, phenotype, overview; Mus musculus [Reijmers 2010]
- generation of Hsepi null mutant mice showing a lethal phenotype with selective organ defects but remarkably little effect on other organ systems, phenotype, overview. Heparan sulfate produced by enzyme-deficient MEF cells is devoid of L-iduronic acid residues, but shows up-regulated N- and 6-O-sulfation compared with wild-type, Hsepi-/- MEF cells proliferate and migrate similarly to wild-type cells. Restricted proliferation and migration of Hsepi mutant cells in response to FGF2 stimulation; Mus musculus [Jia 2009]
- generation of a soluble form of the enzyme HG-5epi by replacement of the transmembrane domain (N-terminal 33 amino acids) with the immunoglobulin Kappa signal sequence and a FLAG tag; Lissachatina fulica [Mochizuki 2015]
- high cell density fed-batch cultivation of recombinant Escherichia coli strains expressing 2-O-sulfotransferase and C5-epimerase at high level for the production of bioengineered heparin, method, overview. The first enzymatic step in this process uses heparan sulfate biosynthetic enzymes, 2-O-sulfotransferase (2-OST) and C5-epimerase (C5-epi), expressed as MBP-tagged proteins in Escherichia coli, to convert N-sulfo heparosan into an intermediate polysaccharide rich in -GlcNS(1->4)IdoA2S- sequences (where S is sulfo and IdoA is alpha-L-iduronic acid). This critical step in bioengineered heparin preparation relies on the use of recombinant arylsulfotransferase IV (AST-IV) to regenerate 3'-phospho adenosine-5'-phosphosulfate (PAPS) using p-nitrophenylsulfate as a sacrificial sulfur donor, one-pot reaction; Homo sapiens [Zhang 2015]
- H584A (site-directed mutagenesis, the mutant shows 80% reduced activity compared to wild-type); Danio rerio [Qin 2015]
- N585A (site-directed mutagenesis, the mutant shows 90% reduced activity compared to wild-type); Danio rerio [Qin 2015]
- R154A (site-directed mutagenesis, the mutant shows 60% reduced activity compared to wild-type); Danio rerio [Qin 2015]
- R156A (site-directed mutagenesis, the mutant shows over 90% reduced activity compared to wild-type); Danio rerio [Qin 2015]
- R396A (site-directed mutagenesis, the mutant shows 90% reduced activity compared to wild-type); Danio rerio [Qin 2015]
- R531A (site-directed mutagenesis, the mutant shows about 90% reduced activity compared to wild-type); Danio rerio [Qin 2015]
- R543A (site-directed mutagenesis, the mutant shows over 90% reduced activity compared to wild-type); Danio rerio [Qin 2015]
- Y146A (site-directed mutagenesis, the mutant shows reduced activity compared to the wild-type enzyme); Homo sapiens [Li 2010]
- Y149F (site-directed mutagenesis, the mutant shows over 90% reduced activity compared to wild-type); Danio rerio [Qin 2015]
- Y162A (site-directed mutagenesis, the mutant shows reduced activity compared to the wild-type enzyme); Homo sapiens [Li 2010]
- Y168A (site-directed mutagenesis, inactive mutant); Homo sapiens [Li 2010]
- Y177F (site-directed mutagenesis, the mutant shows 40% reduced activity compared to wild-type); Danio rerio [Qin 2015]
- Y179F (site-directed mutagenesis, the mutant shows slightly reduced activity compared to wild-type); Danio rerio [Qin 2015]
- Y210A (site-directed mutagenesis, the mutant shows reduced activity compared to the wild-type enzyme); Homo sapiens [Li 2010]
- Y222A (site-directed mutagenesis, inactive mutant); Homo sapiens [Li 2010]
- Y468A (site-directed mutagenesis, the mutant shows over 90% reduced activity compared to wild-type); Danio rerio [Qin 2015]
- Y468F (site-directed mutagenesis, the mutant shows 75% reduced activity compared to wild-type); Danio rerio [Qin 2015]
- Y482F (site-directed mutagenesis, the mutant shows 20% reduced activity compared to wild-type); Danio rerio [Qin 2015]
- Y528A (site-directed mutagenesis, the mutant shows over 90% reduced activity compared to wild-type); Danio rerio [Qin 2015]
- Y528F (site-directed mutagenesis, the mutant shows over 90% reduced activity compared to wild-type); Danio rerio [Qin 2015]
- Y546A (site-directed mutagenesis, the mutant shows over 90% reduced activity compared to wild-type); Danio rerio [Qin 2015]
- Y546F (site-directed mutagenesis, the mutant shows over 90% reduced activity compared to wild-type); Danio rerio [Qin 2015]

References:
[Jacobsson 1984] Jacobsson, I.; Lindahl, U.; Jensen, J.W.; Roden, L.; Prihar, H.; Feingold, D.S. Biosynthesis of heparin. Substrate specificity of heparosan N-sulfate D-glucuronosyl 5-epimerase (1984), J. Biol. Chem., 259, 1056-1063.
[Jensen 1983] Jensen, J.W.; Roden, L.; Jacobsson, I.; Lindahl, U.; Prihar, H.; Feingold, D.S. Biosynthesis of heparin. A new substrate for heparosan-N-sulfate-D-glucopyranosyluronate 5-epimerase (1983), Carbohydr. Res., 117, 241-253.
[Campbell 1983] Campbell, P.; Feingold, D.S.; Jensen, J.W.; Malmström, A.; Roden, L. New assay for uronosyl 5-epimerase (1983), Anal. Biochem., 131, 146-152.
[Malmström 1980] Malmström, A.; Roden, L.; Feingold, D.S.; Jacobsson, I.; Bäckström, G.; Lindahl, U. Biosynthesis of heparin. Partial purification of the uronosyl C-5 epimerase (1980), J. Biol. Chem., 255, 3878-3883.
[Campbell 1994] Campbell, P.; Hannesson, H.H.; Sandbäck, D.; Roden, L.; Lindahl, U.; Li, J. Biosynthesis of heparin/heparan sulfate. Purification of the D-glucuronyl C-5 epimerase from bovine liver (1994), J. Biol. Chem., 269, 26953-26958.
[Li 1997] Li, J.; Hagner-McWhirter, A.; Kjellen, L.; Palgi, J.; Jalkanen, M.; Lindahl, U. Biosynthesis of heparin/heparan sulfate. cDNA cloning and expression of D-glucuronyl C5-epimerase from bovine lung (1997), J. Biol. Chem., 272, 28158-28163.
[Tiedemann 2001] Tiedemann, K.; Larsson, T.; Heinegard, D.; Malmstrom, A. The glucuronyl C5-epimerase activity is the limiting factor in the dermatan sulfate biosynthesis (2001), Arch. Biochem. Biophys., 391, 65-71.
[Li 2001] Li, J.P.; Gong, F.; El Darwish, K.; Jalkanen, M.; Lindahl, U. Characterization of the D-glucuronyl C5-epimerase involved in the biosynthesis of heparin and heparan sulfate (2001), J. Biol. Chem., 276, 20069-20077.
[Ghiselli 2005a] Ghiselli, G.; Agrawal, A. The human D-glucuronyl C5-epimerase gene is transcriptionally activated through the beta-catenin-TCF4 pathway (2005), Biochem. J., 390, 493-499.
[Ghiselli 2005b] Ghiselli, G.; Farber, S.A. D-Glucuronyl C5-epimerase acts in dorso-ventral axis formation in zebrafish (2005), BMC Dev. Biol., 5, 19.
[Hagner-McWhirter 2004] Hagner-McWhirter, A.; Li, J.P.; Oscarson, S.; Lindahl, U. Irreversible glucuronyl C5-epimerization in the biosynthesis of heparan sulfate (2004), J. Biol. Chem., 279, 14631-14638.
[Lopes 2006] Lopes, C.C.; Toma, L.; Pinhal, M.A.; Porcionatto, M.A.; Sogayar, M.C.; Dietrich, C.P.; Nader, H.B. EJ-ras oncogene transfection of endothelial cells upregulates the expression of syndecan-4 and downregulates heparan sulfate sulfotransferases and epimerase (2006), Biochimie, 88, 1493-1504.
[Cadwallader 2007] Cadwallader, A.B.; Yost, H.J. Combinatorial expression patterns of heparan sulfate sulfotransferases in zebrafish: III. 2-O-sulfotransferase and C5-epimerases (2007), Dev. Dyn., 236, 581-586.
[Feyerabend 2006] Feyerabend, T.B.; Li, J.; Lindahl, U.; Rodewald, H. Heparan sulfate C5-epimerase is essential for heparin biosynthesis in mast cells (2006), Nat. Chem. Biol., 2, 195-196.
[Grigorieva 2008] Grigorieva, E.; Eshchenko, T.; Rykova, V.I.; Chernakov, A.; Zabarovsky, E.; Sidorov, S.V. Decreased expression of human D-glucuronyl C5-epimerase in breast cancer (2008), Int. J. Cancer, 122, 1172-1176.
[Jia 2009] Jia, J.; Maccarana, M.; Zhang, X.; Bespalov, M.; Lindahl, U.; Li, J.P. Lack of L-iduronic acid in heparan sulfate affects interaction with growth factors and cell signaling (2009), J. Biol. Chem., 284, 15942-15950.
[Li 2010] Li, K.; Bethea, H.N.; Liu, J. Using engineered 2-O-sulfotransferase to determine the activity of heparan sulfate C5-epimerase and its mutants (2010), J. Biol. Chem., 285, 11106-11113.
[Reijmers 2010] Reijmers, R.M.; Vondenhoff, M.F.; Roozendaal, R.; Kuil, A.; Li, J.P.; Spaargaren, M.; Pals, S.T.; Mebius, R.E. Impaired lymphoid organ development in mice lacking the heparan sulfate modifying enzyme glucuronyl C5-epimerase (2010), J. Immunol., 184, 3656-3664.
[Grigorieva 2011] Grigorieva, E.; Prudnikova, T.; Domanitskaya, N.; Mostovich, L.; Pavlova, T.; Kashuba, V.; Zabarovsky, E. D-Glucuronyl C5-epimerase suppresses small-cell lung cancer cell proliferation in vitro and tumour growth in vivo (2011), Br. J. Cancer, 105, 74-82.
[Raedts 2011] Raedts, J.; Kengen, S.; Van Der Oost, J. Occurrence of L-iduronic acid and putative D-glucuronyl C5-epimerases in prokaryotes (2011), Glycoconj. J., 28, 57-66.
[Prudnikova 2013] Prudnikova, T.Y.; Soulitzis, N.; Kutsenko, O.S.; Mostovich, L.A.; Haraldson, K.; Ernberg, I.; Kashuba, V.I.; Spandidos, D.A.; Zabarovsky, E.R.; Grigorieva, E.V. Heterogeneity of D-glucuronyl C5-epimerase expression and epigenetic regulation in prostate cancer (2013), Cancer Med., 2, 654-661.
[Sheng 2012] Sheng, J.; Xu, Y.; Dulaney, S.B.; Huang, X.; Liu, J. Uncovering biphasic catalytic mode of C5-epimerase in heparan sulfate biosynthesis (2012), J. Biol. Chem., 287, 20996-21002.
[Raedts 2013] Raedts, J.; Lundgren, M.; Kengen, S.W.; Li, J.P.; van der Oost, J. A novel bacterial enzyme with D-glucuronyl C5-epimerase activity (2013), J. Biol. Chem., 288, 24332-24339.
[Dejima 2013] Dejima, K.; Takemura, M.; Nakato, E.; Peterson, J.; Hayashi, Y.; Kinoshita-Toyoda, A.; Toyoda, H.; Nakato, H. Analysis of Drosophila glucuronyl C5-epimerase: implications for developmental roles of heparan sulfate sulfation compensation and 2-O-sulfated glucuronic acid (2013), J. Biol. Chem., 288, 34384-34393.
[Zhang 2015] Zhang, J.; Suflita, M.; Li, G.; Zhong, W.; Li, L.; Dordick, J.S.; Linhardt, R.J.; Zhang, F. High cell density cultivation of recombinant Escherichia coli strains expressing 2-O-sulfotransferase and C5-epimerase for the production of bioengineered heparin (2015), Appl. Biochem. Biotechnol., 175, 2986-2995 .
[Mochizuki 2015] Mochizuki, H.; Yamagishi, K.; Suzuki, K.; Kim, Y.S.; Kimata, K. Heparosan-glucuronate 5-epimerase molecular cloning and characterization of a novel enzyme (2015), Glycobiology, 25, 735-744 .
[Qin 2015] Qin, Y.; Ke, J.; Gu, X.; Fang, J.; Wang, W.; Cong, Q.; Li, J.; Tan, J.; Brunzelle, J.S.; Zhang, C.; Jiang, Y.; Melcher, K.; Li, J.P.; Xu, H.E.; Ding, K. Structural and functional study of D-glucuronyl C5-epimerase (2015), J. Biol. Chem., 290, 4620-4630 .
[Babu 2015] Babu, P.; Victor, X.V.; Raman, K.; Kuberan, B. A rapid, nonradioactive assay for measuring heparan sulfate C-5 epimerase activity using hydrogen/deuterium exchange-mass spectrometry (2015), Methods Mol. Biol., 1229, 209-219 .
[Rosenberg 2014] Rosenberg, E.; Prudnikova, T.; Zabarovsky, E.; Kashuba, V.; Grigorieva, E. D-Glucuronyl C5-epimerase cell type specifically affects angiogenesis pathway in different prostate cancer cells (2014), Tumor Biol., 35, 3237-3245 .
[Ushakov 2017] Ushakov, V.; Tsidulko, A.; De La Bourdonnaye, G.; Kazanskaya, G.; Volkov, A.; Kiselev, R.; Kobozev, V.; Kostromskaya, D.; Gaytan, A.; Krivoshapkin, A.; Aidagulova, S.; Grigorieva, E. Heparan sulfate biosynthetic system is inhibited in human glioma due to EXT1/2 and HS6ST1/2 down-regulation (2017), Int. J. Mol. Sci., 18, 2301 .